Rosiglitazone (part 5 of 7)
Mus musculus, Comparative Toxicogenomics Database, MeSH D000077154

- (+)-JQ1 compound inhibits the reaction [[Triiodothyronine co-treated with Rosiglitazone co-treated with INS1 protein co-treated with Dexamethasone co-treated with 1-Methyl-3-isobutylxanthine] results in increased expression of UCP1 mRNA] (PMID 26972250)
- [Rosiglitazone co-treated with 1-Methyl-3-isobutylxanthine co-treated with Dexamethasone co-treated with INS1 protein] results in increased expression of LEP mRNA (PMID 23086663)
- [Rosiglitazone co-treated with 1-Methyl-3-isobutylxanthine co-treated with Dexamethasone co-treated with INS1 protein] results in increased expression of LPL mRNA (PMID 23086663)
- [Rosiglitazone co-treated with 1-Methyl-3-isobutylxanthine co-treated with Dexamethasone co-treated with INS1 protein] results in increased expression of NRF1 mRNA (PMID 32417366)
- [Rosiglitazone co-treated with 1-Methyl-3-isobutylxanthine co-treated with Dexamethasone co-treated with INS1 protein] results in increased expression of PPARGC1A protein (PMID 32417366)
- [Rosiglitazone co-treated with 1-Methyl-3-isobutylxanthine co-treated with Dexamethasone co-treated with INS1 protein] results in increased expression of PRDM16 mRNA (PMID 32417366)
- [Rosiglitazone co-treated with 1-Methyl-3-isobutylxanthine co-treated with Dexamethasone co-treated with INS1 protein] results in increased expression of PRDM16 protein (PMID 32417366)
- [Rosiglitazone co-treated with 1-Methyl-3-isobutylxanthine co-treated with Dexamethasone co-treated with INS1 protein] results in increased expression of TFAM mRNA (PMID 32417366)
- [Rosiglitazone co-treated with 1-Methyl-3-isobutylxanthine co-treated with Dexamethasone co-treated with INS1 protein] results in increased expression of UCP1 protein (PMID 32417366)
- [Rosiglitazone co-treated with Dexamethasone co-treated with 1-Methyl-3-isobutylxanthine co-treated with INS1 protein] results in increased expression of PLIN1 mRNA (PMID 34323617)
- [Rosiglitazone co-treated with Dexamethasone co-treated with 1-Methyl-3-isobutylxanthine co-treated with INS1 protein] results in increased expression of PPARA mRNA (PMID 34323617)
- [Rosiglitazone co-treated with Dexamethasone co-treated with 1-Methyl-3-isobutylxanthine co-treated with INS1 protein] results in increased expression of PPARGC1A mRNA (PMID 34323617)
- [Rosiglitazone co-treated with Dexamethasone co-treated with 1-Methyl-3-isobutylxanthine co-treated with INS1 protein] results in increased expression of SDHA protein (PMID 34323617)
- Rosiglitazone inhibits the reaction [Acrolein inhibits the reaction [Glucose results in increased secretion of INS1 protein]] (PMID 34813903)
- Rosiglitazone inhibits the reaction [INS1 protein results in increased expression of PTPN1 protein] (PMID 36933777)
- Rosiglitazone inhibits the reaction [Sodium Glutamate results in increased expression of INS1 protein] (PMID 22415589)
- Rosiglitazone promotes the reaction [[Dexamethasone co-treated with INS1 protein co-treated with 1-Methyl-3-isobutylxanthine] results in increased expression of LPL mRNA] (PMID 29094436)
- Rosiglitazone promotes the reaction [[Dexamethasone co-treated with INS1 protein co-treated with 1-Methyl-3-isobutylxanthine] results in increased expression of PPARG mRNA] (PMID 29094436)
- Rosiglitazone promotes the reaction [[Dexamethasone co-treated with INS1 protein co-treated with 1-Methyl-3-isobutylxanthine] results in increased expression of PPARG protein] (PMID 29094436)
- Rosiglitazone promotes the reaction [[INS1 protein co-treated with Dexamethasone co-treated with 1-Methyl-3-isobutylxanthine] results in increased expression of PPARG mRNA] (PMID 26972250)
- Rosiglitazone promotes the reaction [INS1 protein results in decreased expression of SLC2A4 protein] (PMID 36933777)
- Rosiglitazone promotes the reaction [INS1 protein results in decreased phosphorylation of IRS1 protein] (PMID 36933777)
- Rosiglitazone promotes the reaction [INS1 protein results in increased metabolism of Glucose] (PMID 24577311)
- Rosiglitazone promotes the reaction [INS1 protein results in increased uptake of 2-(N-(7-nitrobenz-2-oxa-1,3-diazol-4-yl)amino)-2-deoxyglucose] (PMID 36933777)
- T 0070907 inhibits the reaction [[Rosiglitazone co-treated with 1-Methyl-3-isobutylxanthine co-treated with Dexamethasone co-treated with INS1 protein] results in increased expression of LEP mRNA] (PMID 23086663)
- T 0070907 inhibits the reaction [[Rosiglitazone co-treated with 1-Methyl-3-isobutylxanthine co-treated with Dexamethasone co-treated with INS1 protein] results in increased expression of LPL mRNA] (PMID 23086663)
- Tetrachlorodibenzodioxin inhibits the reaction [[Dexamethasone co-treated with Rosiglitazone co-treated with 1-Methyl-3-isobutylxanthine co-treated with INS1 protein] results in decreased expression of KLF4 mRNA] (PMID 16054899)
- Tetrachlorodibenzodioxin inhibits the reaction [[Dexamethasone co-treated with Rosiglitazone co-treated with 1-Methyl-3-isobutylxanthine co-treated with INS1 protein] results in decreased expression of KLF5 mRNA] (PMID 16054899)
- Tetrachlorodibenzodioxin inhibits the reaction [[Dexamethasone co-treated with Rosiglitazone co-treated with 1-Methyl-3-isobutylxanthine co-treated with INS1 protein] results in decreased expression of MARCKS mRNA] (PMID 16054899)
- Tetrachlorodibenzodioxin inhibits the reaction [[Dexamethasone co-treated with Rosiglitazone co-treated with 1-Methyl-3-isobutylxanthine co-treated with INS1 protein] results in decreased expression of OGN mRNA] (PMID 16054899)
- Tetrachlorodibenzodioxin inhibits the reaction [[Dexamethasone co-treated with Rosiglitazone co-treated with 1-Methyl-3-isobutylxanthine co-treated with INS1 protein] results in decreased expression of PDGFRB mRNA] (PMID 16054899)
- Tetrachlorodibenzodioxin inhibits the reaction [[Dexamethasone co-treated with Rosiglitazone co-treated with 1-Methyl-3-isobutylxanthine co-treated with INS1 protein] results in decreased expression of PLTP mRNA] (PMID 16054899)
- Tetrachlorodibenzodioxin inhibits the reaction [[Dexamethasone co-treated with Rosiglitazone co-treated with 1-Methyl-3-isobutylxanthine co-treated with INS1 protein] results in decreased expression of TIMP1 mRNA] (PMID 16054899)
- Tetrachlorodibenzodioxin inhibits the reaction [[Dexamethasone co-treated with Rosiglitazone co-treated with 1-Methyl-3-isobutylxanthine co-treated with INS1 protein] results in decreased expression of TIMP2 mRNA] (PMID 16054899)
- Tetrachlorodibenzodioxin inhibits the reaction [[Dexamethasone co-treated with Rosiglitazone co-treated with 1-Methyl-3-isobutylxanthine co-treated with INS1 protein] results in decreased expression of TNFRSF11B mRNA] (PMID 16054899)
- Tetrachlorodibenzodioxin inhibits the reaction [[Dexamethasone co-treated with Rosiglitazone co-treated with 1-Methyl-3-isobutylxanthine co-treated with INS1 protein] results in decreased expression of TUBA1A mRNA] (PMID 16054899)
- Tetrachlorodibenzodioxin inhibits the reaction [[Dexamethasone co-treated with Rosiglitazone co-treated with 1-Methyl-3-isobutylxanthine co-treated with INS1 protein] results in decreased expression of VCAM1 mRNA] (PMID 16054899)
- Tetrachlorodibenzodioxin inhibits the reaction [[Dexamethasone co-treated with Rosiglitazone co-treated with 1-Methyl-3-isobutylxanthine co-treated with INS1 protein] results in increased expression of IRS2 mRNA] (PMID 16054899)
- Tetrachlorodibenzodioxin inhibits the reaction [[Dexamethasone co-treated with Rosiglitazone co-treated with 1-Methyl-3-isobutylxanthine co-treated with INS1 protein] results in increased expression of LDHB mRNA] (PMID 16054899)
- Tetrachlorodibenzodioxin inhibits the reaction [[Dexamethasone co-treated with Rosiglitazone co-treated with 1-Methyl-3-isobutylxanthine co-treated with INS1 protein] results in increased expression of LGALS1 mRNA] (PMID 16054899)
- Tetrachlorodibenzodioxin inhibits the reaction [[Dexamethasone co-treated with Rosiglitazone co-treated with 1-Methyl-3-isobutylxanthine co-treated with INS1 protein] results in increased expression of LPL mRNA] (PMID 16054899)
- Tetrachlorodibenzodioxin inhibits the reaction [[Dexamethasone co-treated with Rosiglitazone co-treated with 1-Methyl-3-isobutylxanthine co-treated with INS1 protein] results in increased expression of MAPK4 mRNA] (PMID 16054899)
- Tetrachlorodibenzodioxin inhibits the reaction [[Dexamethasone co-treated with Rosiglitazone co-treated with 1-Methyl-3-isobutylxanthine co-treated with INS1 protein] results in increased expression of MGLL mRNA] (PMID 16054899)
- Tetrachlorodibenzodioxin inhibits the reaction [[Dexamethasone co-treated with Rosiglitazone co-treated with 1-Methyl-3-isobutylxanthine co-treated with INS1 protein] results in increased expression of MGST1 mRNA] (PMID 16054899)
- Tetrachlorodibenzodioxin inhibits the reaction [[Dexamethasone co-treated with Rosiglitazone co-treated with 1-Methyl-3-isobutylxanthine co-treated with INS1 protein] results in increased expression of NAMPT mRNA] (PMID 16054899)
- Tetrachlorodibenzodioxin inhibits the reaction [[Dexamethasone co-treated with Rosiglitazone co-treated with 1-Methyl-3-isobutylxanthine co-treated with INS1 protein] results in increased expression of ORM1 mRNA] (PMID 16054899)
- Tetrachlorodibenzodioxin inhibits the reaction [[Dexamethasone co-treated with Rosiglitazone co-treated with 1-Methyl-3-isobutylxanthine co-treated with INS1 protein] results in increased expression of ORM2 mRNA] (PMID 16054899)
- Tetrachlorodibenzodioxin inhibits the reaction [[Dexamethasone co-treated with Rosiglitazone co-treated with 1-Methyl-3-isobutylxanthine co-treated with INS1 protein] results in increased expression of ORM3 mRNA] (PMID 16054899)
- Tetrachlorodibenzodioxin inhibits the reaction [[Dexamethasone co-treated with Rosiglitazone co-treated with 1-Methyl-3-isobutylxanthine co-treated with INS1 protein] results in increased expression of PCX mRNA] (PMID 16054899)
- Tetrachlorodibenzodioxin inhibits the reaction [[Dexamethasone co-treated with Rosiglitazone co-treated with 1-Methyl-3-isobutylxanthine co-treated with INS1 protein] results in increased expression of PLIN2 mRNA] (PMID 16054899)
- Tetrachlorodibenzodioxin inhibits the reaction [[Dexamethasone co-treated with Rosiglitazone co-treated with 1-Methyl-3-isobutylxanthine co-treated with INS1 protein] results in increased expression of PLXNA2 mRNA] (PMID 16054899)
- Tetrachlorodibenzodioxin inhibits the reaction [[Dexamethasone co-treated with Rosiglitazone co-treated with 1-Methyl-3-isobutylxanthine co-treated with INS1 protein] results in increased expression of PPARG mRNA] (PMID 16054899)
- Tetrachlorodibenzodioxin inhibits the reaction [[Dexamethasone co-treated with Rosiglitazone co-treated with 1-Methyl-3-isobutylxanthine co-treated with INS1 protein] results in increased expression of PTP4A1 mRNA] (PMID 16054899)
- Tetrachlorodibenzodioxin inhibits the reaction [[Dexamethasone co-treated with Rosiglitazone co-treated with 1-Methyl-3-isobutylxanthine co-treated with INS1 protein] results in increased expression of SCD1 mRNA] (PMID 16054899)
- Tetrachlorodibenzodioxin inhibits the reaction [[Dexamethasone co-treated with Rosiglitazone co-treated with 1-Methyl-3-isobutylxanthine co-treated with INS1 protein] results in increased expression of SERPINE1 mRNA] (PMID 16054899)
- Tetrachlorodibenzodioxin inhibits the reaction [[Dexamethasone co-treated with Rosiglitazone co-treated with 1-Methyl-3-isobutylxanthine co-treated with INS1 protein] results in increased expression of SLC4A4 mRNA] (PMID 16054899)
- Tetrachlorodibenzodioxin inhibits the reaction [[Dexamethasone co-treated with Rosiglitazone co-treated with 1-Methyl-3-isobutylxanthine co-treated with INS1 protein] results in increased expression of SREBF1 mRNA] (PMID 16054899)
- Tetrachlorodibenzodioxin inhibits the reaction [[Dexamethasone co-treated with Rosiglitazone co-treated with 1-Methyl-3-isobutylxanthine co-treated with INS1 protein] results in increased expression of TEAD4 mRNA] (PMID 16054899)
- Tetrachlorodibenzodioxin inhibits the reaction [[Dexamethasone co-treated with Rosiglitazone co-treated with 1-Methyl-3-isobutylxanthine co-treated with INS1 protein] results in increased expression of TOB1 mRNA] (PMID 16054899)
- Tetrachlorodibenzodioxin inhibits the reaction [[Dexamethasone co-treated with Rosiglitazone co-treated with 1-Methyl-3-isobutylxanthine co-treated with INS1 protein] results in increased expression of XDH mRNA] (PMID 16054899)
- Tetrachlorodibenzodioxin promotes the reaction [[Dexamethasone co-treated with Rosiglitazone co-treated with 1-Methyl-3-isobutylxanthine co-treated with INS1 protein] results in decreased expression of PCDH7 mRNA] (PMID 16054899)
- [Triiodothyronine co-treated with Rosiglitazone co-treated with INS1 protein co-treated with Dexamethasone co-treated with 1-Methyl-3-isobutylxanthine] results in increased expression of UCP1 mRNA (PMID 26972250)
- [Rosiglitazone co-treated with Dietary Fats co-treated with Dietary Sugars] results in decreased expression of INSIG1 mRNA (PMID 28611668)
- Rosiglitazone inhibits the reaction [Methamphetamine results in increased phosphorylation of IRS1 protein] (PMID 29981415)
- Rosiglitazone inhibits the reaction [Ceruletide results in increased expression of JUN mRNA] (PMID 17463185)
- ethyl protocatechuate inhibits the reaction [Rosiglitazone results in increased ubiquitination of and results in increased degradation of KLF2 protein] (PMID 24338020)
- pirinixic acid inhibits the reaction [Rosiglitazone results in increased expression of LEP protein] (PMID 16306350)
- NFE2L2 protein affects the reaction [Rosiglitazone results in increased expression of LIPE mRNA] (PMID 33137425)
- [NFE2L2 protein affects the susceptibility to Rosiglitazone] which affects the expression of LIPE mRNA alternative form (PMID 33137425)
- Rosiglitazone inhibits the reaction [Ethanol results in increased expression of LIPE mRNA] (PMID 22173916)
- Rosiglitazone inhibits the reaction [Ethanol affects the expression of LPIN1 mRNA] (PMID 20007851)
- Rosiglitazone inhibits the reaction [Ethanol results in increased expression of LPIN1 protein] (PMID 20007851)
- [NFE2L2 protein affects the susceptibility to Rosiglitazone] which affects the expression of LPL mRNA (PMID 33137425)
- Rosiglitazone inhibits the reaction [Ethanol results in decreased expression of LPL mRNA] (PMID 22173916)
- Rosiglitazone inhibits the reaction [Linoleic Acids, Conjugated results in decreased expression of LPL mRNA] (PMID 17322064)
- T 0070907 inhibits the reaction [Rosiglitazone results in increased expression of LPL mRNA] (PMID 29787037)
- Rosiglitazone inhibits the reaction [Acetaminophen results in increased phosphorylation of MAPK1 protein] (PMID 27866976)
- Rosiglitazone inhibits the reaction [TGFB1 protein results in increased phosphorylation of MAPK1 protein] (PMID 30033591)
- Rosiglitazone inhibits the reaction [Acetaminophen results in increased phosphorylation of MAPK3 protein] (PMID 27866976)
- Rosiglitazone inhibits the reaction [TGFB1 protein results in increased phosphorylation of MAPK3 protein] (PMID 30033591)
- Rosiglitazone inhibits the reaction [Methamphetamine results in increased phosphorylation of MAPT protein] (PMID 29981415)
- [NFE2L2 protein affects the susceptibility to Rosiglitazone] which affects the expression of MGLL mRNA alternative form (PMID 33137425)
- Rosiglitazone inhibits the reaction [Nanotubes, Carbon results in increased expression of MIR27B mRNA] (PMID 32976959)
- Rosiglitazone inhibits the reaction [Nicotine results in decreased expression of MIR98 mRNA] (PMID 33082140)
- Rosiglitazone inhibits the reaction [Lipopolysaccharides results in increased activity of MPO protein] (PMID 19778788)
- MTHFR affects the susceptibility to Rosiglitazone (PMID 19951259)
- NFE2L2 protein affects the reaction [Rosiglitazone results in decreased expression of NLRP3 mRNA] (PMID 33137425)
- NFE2L2 protein affects the reaction [Rosiglitazone results in decreased expression of PNPLA2 mRNA] (PMID 33137425)
- NFE2L2 protein affects the reaction [Rosiglitazone results in decreased expression of PYCARD mRNA] (PMID 33137425)
- NFE2L2 protein affects the reaction [Rosiglitazone results in decreased expression of TNF mRNA] (PMID 33137425)
- NFE2L2 protein affects the reaction [Rosiglitazone results in increased expression of PPARG mRNA] (PMID 33137425)
- NFE2L2 protein affects the susceptibility to Rosiglitazone (PMID 33137425)
- [NFE2L2 protein affects the susceptibility to Rosiglitazone] which affects the expression of NLRP3 mRNA (PMID 33137425)
- [NFE2L2 protein affects the susceptibility to Rosiglitazone] which affects the expression of PNPLA2 mRNA alternative form (PMID 33137425)
- [NFE2L2 protein affects the susceptibility to Rosiglitazone] which affects the expression of PYCARD mRNA (PMID 33137425)
- [NFE2L2 protein affects the susceptibility to Rosiglitazone] which affects the expression of TNF mRNA (PMID 33137425)
- Rosiglitazone inhibits the reaction [Particulate Matter results in increased expression of NFKB1 protein] (PMID 35670047)
- Rosiglitazone inhibits the reaction [TNFSF11 protein results in increased phosphorylation of and results in increased degradation of NFKBIA protein] (PMID 22286232)
- Rosiglitazone inhibits the reaction [Nicotine results in increased expression of NGF mRNA] (PMID 33082140)
- Rosiglitazone affects the reaction [[Methionine deficiency co-treated with Choline deficiency co-treated with Dietary Fats] affects the expression of NOS2 mRNA] (PMID 31678261)
- Rosiglitazone inhibits the reaction [Bleomycin results in increased expression of NOS2 protein] (PMID 15684285)
- Rosiglitazone inhibits the reaction [Lipopolysaccharides results in increased expression of NOS2 mRNA] (PMID 11343698)
- Rosiglitazone inhibits the reaction [Acetaminophen results in increased expression of NOX4 protein] (PMID 27866976)
- Rosiglitazone inhibits the reaction [Oxygen deficiency results in increased expression of NOX4 mRNA] (PMID 19520921)
- Lipopolysaccharides inhibits the reaction [Rosiglitazone results in increased expression of NR1H3 mRNA] (PMID 22240665)
- Dexamethasone inhibits the reaction [Rosiglitazone results in increased expression of PCK1 mRNA] (PMID 9518257)
- [Isoproterenol co-treated with Rosiglitazone] results in increased expression of PCK1 mRNA (PMID 9518257)
- Mifepristone inhibits the reaction [Dexamethasone inhibits the reaction [Rosiglitazone results in increased expression of PCK1 mRNA]] (PMID 9518257)
- Rosiglitazone promotes the reaction [[Dietary Fats co-treated with Dietary Sugars] results in decreased expression of PCK1 mRNA] (PMID 28611668)
- Rosiglitazone inhibits the reaction [Oxygen deficiency results in increased expression of and results in increased activity of PDGFRB protein] (PMID 19520921)
- [Rosiglitazone co-treated with Dietary Fats co-treated with Dietary Sugars] results in increased expression of PDK4 mRNA (PMID 28611668)
- Rosiglitazone promotes the reaction [Glucose results in increased activity of PDX1 promoter] (PMID 16489446)
- Tungsten promotes the reaction [Rosiglitazone results in increased expression of PLIN1 mRNA] (PMID 26865663)
- bisphenol A diglycidyl ether inhibits the reaction [Rosiglitazone results in increased expression of PNPLA2 mRNA] (PMID 18643838)
- Cycloheximide inhibits the reaction [Rosiglitazone results in increased expression of PNPLA2 protein] (PMID 18643838)
- Rosiglitazone inhibits the reaction [[Dietary Fats co-treated with Dietary Sugars] results in decreased expression of PNPLA2 mRNA] (PMID 28611668)
- Rosiglitazone inhibits the reaction [Ethanol results in increased expression of PNPLA2 mRNA] (PMID 22173916)
- [Rosiglitazone co-treated with Metformin] results in increased expression of PPARA mRNA (PMID 20823565)
- [Rosiglitazone co-treated with Metformin] results in increased expression of PPARA protein (PMID 20823565)
- Rosiglitazone inhibits the reaction [Dietary Fats results in decreased expression of PPARA mRNA] (PMID 17456854)
- Rosiglitazone inhibits the reaction [Oxygen deficiency results in decreased expression of PPARA mRNA] (PMID 21113404)
- [2-chloro-5-nitrobenzanilide results in decreased activity of PPARG protein] which results in decreased susceptibility to Rosiglitazone (PMID 17394460)
- benzyloxycarbonylleucyl-leucyl-leucine aldehyde inhibits the reaction [Rosiglitazone results in decreased expression of PPARG protein] (PMID 18555852)
- bisphenol S inhibits the reaction [Rosiglitazone results in increased activity of PPARG protein] (PMID 27273607)
- Cannabidiol analog inhibits the reaction [Rosiglitazone results in increased activity of PPARG protein] (PMID 30033591)
- dibutyldichlorotin inhibits the reaction [Rosiglitazone results in increased expression of PPARG protein] (PMID 37142754)
- epoxomicin inhibits the reaction [Rosiglitazone results in decreased expression of PPARG protein] (PMID 18555852)
- ethyl protocatechuate inhibits the reaction [Rosiglitazone results in increased expression of PPARG mRNA] (PMID 24338020)
- kaempferol inhibits the reaction [Rosiglitazone binds to and results in increased activity of PPARG protein] (PMID 18262572)
- PPARG affects the reaction [Rosiglitazone results in increased expression of PTEN protein] (PMID 16425225)
- PPARG affects the susceptibility to Rosiglitazone (PMID 17463185, 19075043)
- [PPARG protein co-treated with RXRA protein] promotes the reaction [Rosiglitazone results in increased expression of PPARGC1A mRNA] (PMID 16513826)
- PPARG protein promotes the reaction [Rosiglitazone binds to and results in increased activity of PPARG protein] (PMID 24155963)
- PPARG protein promotes the reaction [Rosiglitazone results in increased expression of PPARGC1A mRNA] (PMID 16513826)
- Quercetin inhibits the reaction [Rosiglitazone binds to and results in increased activity of PPARG protein] (PMID 18262572)
- Rosiglitazone affects the reaction [Ivermectin affects the expression of PPARG mRNA] (PMID 31199990)
- Rosiglitazone binds to and affects the localization of PPARG protein (PMID 15174093)
- Rosiglitazone binds to and results in increased activity of PPARG protein (PMID 10871190, 12758056, 16731579)
- Rosiglitazone binds to and results in increased sumoylation of PPARG protein (PMID 22046279)
- [Rosiglitazone co-treated with Ethanol] results in increased expression of PPARG mRNA (PMID 20007851)
- [Rosiglitazone co-treated with TNFSF11 protein] results in increased expression of PPARG mRNA (PMID 22286232)
- Rosiglitazone inhibits the reaction [Acrolein results in decreased expression of PPARG protein] (PMID 34813903)
- Rosiglitazone inhibits the reaction [Bleomycin results in decreased expression of PPARG mRNA] (PMID 19147827)
- Rosiglitazone inhibits the reaction [[Dietary Fats co-treated with Cholesterol] results in increased expression of PPARG mRNA] (PMID 18302760)
- Rosiglitazone inhibits the reaction [[Dietary Fats co-treated with Choline deficiency co-treated with Methionine deficiency] results in decreased expression of PPARG mRNA] (PMID 18991162)
- Rosiglitazone inhibits the reaction [[Dietary Fats co-treated with Choline deficiency co-treated with Methionine deficiency] results in decreased expression of PPARG protein] (PMID 18991162)
- Rosiglitazone inhibits the reaction [Ethanol results in decreased expression of PPARG mRNA] (PMID 22173916)
- Rosiglitazone inhibits the reaction [lipopolysaccharide, E coli O55-B5 results in decreased expression of PPARG protein] (PMID 29338785)
- Rosiglitazone inhibits the reaction [Oxygen deficiency results in decreased expression of PPARG mRNA] (PMID 21531777)
- Rosiglitazone inhibits the reaction [Oxygen deficiency results in decreased expression of PPARG protein] (PMID 21531777)
- Rosiglitazone inhibits the reaction [Resveratrol analog results in decreased expression of PPARG mRNA] (PMID 24779192)
- Rosiglitazone promotes the reaction [Particulate Matter results in increased expression of PPARG protein] (PMID 35670047)
- Rosiglitazone promotes the reaction [PPARG protein binds to SP1 protein] (PMID 36121554)
- Rosiglitazone promotes the reaction [PPARG protein results in increased expression of SORBS1 mRNA] (PMID 10871190)
- Rosiglitazone promotes the reaction [Toluene 2,4-Diisocyanate results in increased localization of PPARG protein] (PMID 17015710)
- Rosiglitazone results in increased activity of [RXRA protein binds to PPARG protein] (PMID 15997096)
- Rosiglitazone results in increased degradation of and results in increased ubiquitination of PPARG protein (PMID 18555852)
- T 0070907 inhibits the reaction [Rosiglitazone binds to and results in increased activity of PPARG protein] (PMID 24155963)
- T 0070907 inhibits the reaction [Rosiglitazone results in increased activity of PPARG protein] (PMID 30033591)
- T 0070907 inhibits the reaction [Rosiglitazone results in increased expression of PPARG mRNA] (PMID 29787037)
- triphenyltin chloride inhibits the reaction [Rosiglitazone results in increased expression of PPARG protein] (PMID 37142754)
- Tungsten promotes the reaction [Rosiglitazone results in increased expression of PPARG mRNA] (PMID 26865663)
- 2-chloro-5-nitrobenzanilide inhibits the reaction [Rosiglitazone results in increased expression of PPARGC1A mRNA] (PMID 16513826)
- PPARGC1A affects the reaction [Rosiglitazone results in increased expression of UCP1 mRNA] (PMID 22087241)
- PPARGC1A affects the reaction [Rosiglitazone results in increased expression of UCP1 protein] (PMID 22087241)
- PPARGC1A protein promotes the reaction [Rosiglitazone results in increased expression of PPARGC1A mRNA] (PMID 16513826, 16513826)
- PPARGC1A protein promotes the reaction [Rosiglitazone results in increased expression of UCP1 mRNA] (PMID 16513826)
- Rosiglitazone inhibits the reaction [Dietary Fats results in decreased expression of PPARGC1A mRNA] (PMID 17456854)
- Rosiglitazone inhibits the reaction [Ethanol results in decreased expression of PPARGC1A mRNA] (PMID 20007851)
- Rosiglitazone inhibits the reaction [Ethanol results in increased acetylation of PPARGC1A protein] (PMID 20007851)
- Rosiglitazone inhibits the reaction [Oxygen deficiency results in decreased expression of PPARGC1A mRNA] (PMID 21113404)
- Rosiglitazone inhibits the reaction [Dietary Fats results in decreased expression of PPARGC1B mRNA] (PMID 17456854)
- [Rosiglitazone co-treated with Dietary Fats co-treated with Dietary Sugars] results in increased expression of PRDM16 protein (PMID 28611668)
- PRKCB protein affects the susceptibility to Rosiglitazone (PMID 16672634)
- Rosiglitazone inhibits the reaction [Oxygen deficiency results in decreased expression of PTEN protein] (PMID 19520921)
- Rosiglitazone inhibits the reaction [Acrolein results in increased expression of PTGS2 protein] (PMID 34813903)
